Participants:
- [ribosomal protein uS12]-L-proline: GENERIC:13816; reactive part L-proline residue (CHEBI:50342)
- 2-oxoglutarate [2-oxoglutarate(2−)]: CHEBI:16810; formula C5H4O5, charge -2; SMILES O=C([O-])CCC(=O)C(=O)[O-]
- O2 [dioxygen]: CHEBI:15379; formula O2, charge 0; SMILES O=O
- [ribosomal protein uS12]-(3S)-3-hydroxy-L-proline: GENERIC:13818; reactive part trans-3-hydroxy-L-proline residue (CHEBI:85428)
- succinate [succinate(2−)]: CHEBI:30031; formula C4H4O4, charge -2; SMILES O=C([O-])CCC(=O)[O-]
- CO2 [carbon dioxide]: CHEBI:16526; formula CO2, charge 0; SMILES O=C=O
Reaction SMILES (left to right): *C(=O)[C@@H]1CCCN1*.O=C([O-])CCC(=O)C(=O)[O-].O=O>>*C(=O)[C@@H]1[C@@H](O)CCN1*.O=C([O-])CCC(=O)[O-].O=C=O
Status: approved, chemically balanced.

Enzymes curated in Swiss-Prot (9 proteins, 9 organisms):
- Homo sapiens (Human): OGFOD1, Prolyl 3-hydroxylase OGFOD1 (Q8N543; experimental; PMID:24550462, PMID:25728928)
- Ostreococcus tauri (Marine green alga): Ogd, Prolyl 3,4-dihydroxylase OGFOD1 (Q01F03; experimental; PMID:24550462)
- Saccharomyces cerevisiae (strain ATCC 204508 / S288c) (Baker's yeast): TPA1, Prolyl 3,4-dihydroxylase TPA1 (P40032; experimental; PMID:24550462, PMID:25728928)
- Schizosaccharomyces pombe (strain 972 / ATCC 24843) (Fission yeast): ofd1, Prolyl 3,4-dihydroxylase ofd1 (Q11120; experimental; PMID:24550462)
- Bos taurus (Bovine): OGFOD1, Prolyl 3-hydroxylase OGFOD1 (Q3MI03; by similarity)
- Drosophila melanogaster (Fruit fly): sud1, Prolyl 3-hydroxylase sudestada1 (Q9I7H9; by similarity)
- Mus musculus (Mouse): Ogfod1, Prolyl 3-hydroxylase OGFOD1 (Q3U0K8; by similarity)
- Pongo abelii (Sumatran orangutan) (Pongo pygmaeus abelii): OGFOD1, Prolyl 3-hydroxylase OGFOD1 (Q5R4R3; by similarity)
- Xenopus laevis (African clawed frog): ogfod1, Prolyl 3-hydroxylase OGFOD1 (Q6DE73; by similarity)

Literature: PMID:24550462

These participants make up RHEA:54156: [ribosomal protein uS12]-L-proline + 2-oxoglutarate + O2 = [ribosomal protein uS12]-(3S)-3-hydroxy-L-proline + succinate + CO2
